MNXR115701: AMO

Reaction: a reduced two electron carrier + NH4(+) + O2 = hydroxylamine + Acceptor + H2O
Not balanced or not checked.
Compounds:
- a reduced two electron carrier (MNXM36; metacycM:Donor-H2), H4*, charge 0, SMILES [H][*]([H])([H])[H]
- NH4(+) (MNXM729302; chebi:28938), H4N, charge 1, SMILES [H][N+]([H])([H])[H]
- O2 (MNXM735438; chebi:15379), O2, charge 0, SMILES O=O
- hydroxylamine (MNXM730229; chebi:15429), H3NO, charge 0, SMILES [H]ON([H])[H]
- Acceptor (MNXM8975; keggC:C00028)
- H2O (WATER; mnx:WATER), H2O, charge 0, SMILES [H]O[H]
EC numbers: 1.14.99.39 (ammonia monooxygenase)

The same reaction in each source database:
- MetaCyc AMONITRO-RXN: a reduced two electron carrier + ammonia + dioxygen => H2O + hydroxylamine + an oxidized electron carrier
- ModelSEED rxn19165 (AMO; AMONITRO-RXN.c; ammonia monooxygenase): O2 + NH3 + Donor-H2 = H2O + Hydroxylamine + Acceptor
- ModelSEED rxn19166 (AMO; AMONITRO-RXN.e; ammonia monooxygenase): O2 + NH3 + Donor-H2 = H2O + Hydroxylamine + Acceptor
